MNXR205764: reaction in the MetaNetX namespace

Reaction: 1,2-Diacylglycerol-Ld-Pe-Pool (MNXM1563668) [side 1] = 1,2-Diacylglycerol-Ld-Pe-Pool (MNXM1563668) [side 2]
Mass and charge balanced. Transport between compartments.
Compounds:
- 1,2-Diacylglycerol-Ld-Pe-Pool (MNXM1563668; vmhM:HC02057), C5H6O5*2, charge 0, SMILES [*]C(=O)OC[C@H](CO)OC([*])=O

The same reaction in each source database:
- VMH HMR_9625: 1,2-Diacylglycerol-Ld-Pe-Pool [endoplasmic reticulum] => 1,2-Diacylglycerol-Ld-Pe-Pool [cytosol]
